OSBPL2 (ORP2) enables cholesterol/PI(4,5)P2 endosomal exchange (Human)
Organism: Homo sapiens
Type: Gene Ontology causal activity model
Monomer ORP2 transfer Cholesterol, homotetrameric ORP2 -PI4,5P2 (Based on structural information, the cholesterol‐bound ORP2 is monomeric and the PI(4,5)P2‐bound one tetrameric (Wang et␣al, 2019), i.e., four cholesterol molecules would be transported from late to recycling organelles by ORP2 monomers that assemble to a tetramer to transport four PI(4,5)P2 molecules back)
Gene products: IGF2R, M6PR, NPC1, NPC2, OSBPL2, PIP5K1C, PTK2

Activities:
1. cholesterol transfer activity, enabled by NPC1 [PMID 18772377]
   cholesterol (located in late endosome lumen) => cholesterol (located in late endosome membrane) [PMID 18772377]
   occurs in: late endosome membrane [PMID 12554680]
   part of: cholesterol homeostasis [PMID 12719428]

2. cargo receptor activity, enabled by M6PR [PMID 42665096]
   input: NPC2 [PMID 42665096]
   occurs in: trans-Golgi network membrane [PMID 42665096]
   part of: protein targeting to lysosome [GO_REF:0000033]
   indirectly positively regulates (+) step 4 (NPC2 cholesterol transfer activity) [PMID 42665096]

3. cargo receptor activity, enabled by IGF2R [PMID 10799489]
   input: NPC2 [PMID 42665096]
   occurs in: trans-Golgi network membrane [PMID 18817523]
   part of: protein targeting to lysosome [GO_REF:0000033]
   indirectly positively regulates (+) step 4 (NPC2 cholesterol transfer activity) [PMID 42665096]

4. cholesterol transfer activity, enabled by NPC2 [PMID 18772377]
   cholesterol (located in late endosome lumen) => cholesterol (located in late endosome lumen) [PMID 18772377]
   occurs in: late endosome lumen [GO_REF:0000024]
   part of: cholesterol homeostasis [PMID 18772377]

5. non-membrane spanning protein tyrosine kinase activity, enabled by PTK2 [PMID 34124795]
   occurs in: recycling endosome membrane [PMID 34124795]
   part of: positive regulation of cholesterol transport [PMID 34124795]
   small-molecule activator (+): cholesterol (located in recycling endosome membrane)
   directly positively regulates (+) step 6 (PIP5K1C 1-phosphatidylinositol-4-phosphate 5-kinase activity) [PMID 34124795]

6. 1-phosphatidylinositol-4-phosphate 5-kinase activity, enabled by PIP5K1C [PMID 34124795]
   1-phosphatidyl-1D-myo-inositol 4-phosphate(3-) (located in recycling endosome membrane) => 1-phosphatidyl-1D-myo-inositol 4,5-bisphosphate (located in recycling endosome membrane) [PMID 34124795]
   occurs in: recycling endosome membrane [PMID 34124795]
   part of: positive regulation of cholesterol transport [PMID 34124795]

7. GO:7770124, enabled by OSBPL2 [PMID 34124795]
   cholesterol (located in late endosome membrane) + 1-phosphatidyl-1D-myo-inositol 4,5-bisphosphate (located in recycling endosome membrane) => cholesterol (located in recycling endosome membrane) + 1-phosphatidyl-1D-myo-inositol 4,5-bisphosphate (located in late endosome membrane) [PMID 18772377, PMID 34124795]
   occurs in: cytosol [PMID 34124795]
   part of: intracellular cholesterol transport (part of cholesterol homeostasis) [PMID 34124795]
   Ontology term pending: waiting fo a more specific new term #32622